Causal activity model. Organism: Homo sapiens.

1. L-serine-phosphatidylethanolamine phosphatidyltransferase activity, enabled by PTDSS1 [direct assay: PMID 19014349]
   1,2-diacyl-sn-glycero-3-phosphoethanolamine zwitterion (located in endoplasmic reticulum membrane) + L-serine zwitterion => 3-sn-phosphatidyl-L-serine(1-) (located in endoplasmic reticulum membrane) + ethanolaminium(1+) [PMID 19014349]
   occurs in: endoplasmic reticulum membrane [GO_REF:0000024]
   part of: lysosomal membrane organization [GO_REF:0000024]
2. 1-phosphatidylinositol 4-kinase activity, enabled by PI4K2A [direct assay: PMID 11279162]
   1-phosphatidyl-1D-myo-inositol(1-) (located in cytoplasmic side of lysosomal membrane) => 1-phosphatidyl-1D-myo-inositol 4-phosphate(3-) (located in cytoplasmic side of lysosomal membrane) [PMID 11279162]
   occurs in: lysosomal membrane [PMID 36071159]
   part of: lysosomal membrane organization [PMID 36071159]
3. phosphatidylserine-phosphatidylinositol-4-phosphate exchange activity, enabled by OSBPL6 [sequence similarity: GO_REF:0000024]
   3-sn-phosphatidyl-L-serine(1-) (located in endoplasmic reticulum membrane) + 1-phosphatidyl-1D-myo-inositol 4-phosphate(3-) (located in cytoplasmic side of lysosomal membrane) => 3-sn-phosphatidyl-L-serine(1-) (located in cytoplasmic side of lysosomal membrane) + 1-phosphatidyl-1D-myo-inositol 4-phosphate(3-) (located in endoplasmic reticulum membrane) [GO_REF:0000024, PMID 35518199]
   occurs in: endoplasmic reticulum-lysosome membrane contact site (part of neuron) [GO_REF:0000024]
   part of: lysosomal membrane organization [GO_REF:0000024]

Gene products: OSBPL6, PI4K2A, PTDSS1

Model: Lysosomal membrane repair: PI4K2A-OSBPL6 phosphatidylserine transfer at ER-lysosome contacts (Human)